Putrescine degradation in Klebsiella variicola (strain 342) (Klebsiella pneumoniae)

Class: Amine and polyamine degradation

Sub-pathway: 4-aminobutanal from putrescine (transaminase route)
Step 1 of 1: Putrescine aminotransferase, gene patA (KPK_0611), UniProt B5XTY7, EC 2.6.1.82, 2.6.1.29
  an alkane-alpha,omega-diamine + 2-oxoglutarate => an omega-aminoaldehyde + L-glutamate [RHEA:18217]
  putrescine + 2-oxoglutarate => 1-pyrroline + L-glutamate + H2O [RHEA:12268]
  cadaverine + 2-oxoglutarate => 5-aminopentanal + L-glutamate [RHEA:61624]
  Cofactors: pyridoxal 5'-phosphate
  Function: Catalyzes the aminotransferase reaction from putrescine to 2-oxoglutarate, leading to glutamate and 4-aminobutanal, which spontaneously cyclizes to form 1-pyrroline. This is the first step in one of two pathways for putrescine degradation, where putrescine is converted into 4-aminobutanoate (gamma-aminobutyrate or GABA) via 4-aminobutanal. Also functions as a cadaverine transaminase in a a L-lysine degradation pathway to succinate that proceeds via cadaverine, glutarate and L-2-hydroxyglutarate.
  Evidence for the pathway: by sequence model
